EC 3.1.1.82: pheophorbidase

Other names: phedase; PPD
Class: Hydrolases (EC 3.-.-.-) > Acting on ester bonds (EC 3.1.-.-) > Carboxylic ester hydrolases (EC 3.1.1.-)
Reaction catalysed:
- pheophorbide a + H2O + H(+) = pyropheophorbide a + methanol + CO2
Rhea reactions: pheophorbide a + H2O + H(+) = pyropheophorbide a + methanol + CO2 (RHEA:32483)
Comments:
- Forms part of the chlorophyll degradation pathway, and is found in higher plants and in algae.
- In higher plants it participates in de-greening processes such as fruit ripening, leaf senescence, and flowering.
- Exists in two forms: type 1 is induced by senescence whereas type 2 is constitutively expressed.
- Highly specific for pheophorbide as substrate (with a preference for pheophorbide a over pheophorbide b) as other chlorophyll derivatives such as protochlorophyllide a, pheophytin a and c, chlorophyll a and b, and chlorophyllide a cannot act as substrates.
- Another enzyme, called pheophorbide demethoxycarbonylase (PDC), produces pyropheophorbide a from pheophorbide a without forming an intermediate although the precise reaction is not yet known.

Swiss-Prot proteins (1 in 1 organisms):
- Raphanus sativus (Radish) (Raphanus raphanistrum var. sativus): PPD (Q2V0W1)
